EC 2.7.4.6: nucleoside-diphosphate kinase (BRENDA) (part 1 of 14)
Reaction: ATP + nucleoside diphosphate = ADP + nucleoside triphosphate
Class: Transferases > Transferring phosphorus-containing groups > Phosphotransferases with a phosphate group as acceptor
Synonyms: ASNDK, HsNDK, kinase, nucleoside diphosphate (phosphorylating), mitochondrial nucleoside diphosphate kinase, MJ1265, More, NDK, NDK B, NDK-1, NDKB, NDP kinase, NDP kinase A, NDP kinase alpha, NDP kinase beta, NDPK, NDPK B, NDPK I, NDPK II, NDPK III, NDPK IIpn, NDPK In, NDPK-3, NDPK-B, NDPK-C, NDPK-D, NDPK1, NDPK2, NDPK3, NDPK3a, NDPKA, NDPKB, NM23, NM23 metastasis suppressor, Nm23-H1, NM23-H2, NM23-H4, NME2, nucleoside 5'-diphosphate kinase, nucleoside diphosphate (UDP) kinase, nucleoside diphosphate kinase, nucleoside diphosphate kinase 1, nucleoside diphosphate kinase 2, nucleoside diphosphate kinase 3, nucleoside diphosphate kinase 3a, nucleoside diphosphate kinase A, nucleoside diphosphate kinase B, nucleoside diphosphate kinase C, nucleoside diphosphate kinase D, nucleoside diphosphate kinase-1, nucleoside diphosphate kinase-2, nucleoside diphosphate kinases alpha, nucleoside diphosphate kinases beta, nucleoside diphosphate phosphotransferase, nucleoside diphosphokinase, nucleotide diphosphate kinase, nucleotide phosphate kinase, ORF454, TcNDPK1, UDP kinase, uridine diphosphate kinase
KEGG pathways: Biosynthesis of secondary metabolites; Purine metabolism; Pyrimidine metabolism
BRENDA pathways: non-pathway related; purine metabolism; pyrimidine metabolism
MetaCyc pathways: CMP phosphorylation; UTP and CTP de novo biosynthesis; adenosine deoxyribonucleotides de novo biosynthesis I; adenosine deoxyribonucleotides de novo biosynthesis II; dZTP biosynthesis; guanosine deoxyribonucleotides de novo biosynthesis I; guanosine deoxyribonucleotides de novo biosynthesis II; guanosine ribonucleotides de novo biosynthesis; ppGpp metabolism; purine deoxyribonucleosides salvage; pyrimidine deoxyribonucleotide phosphorylation; pyrimidine deoxyribonucleotides biosynthesis from CTP; pyrimidine deoxyribonucleotides de novo biosynthesis I; pyrimidine deoxyribonucleotides de novo biosynthesis II; pyrimidine deoxyribonucleotides de novo biosynthesis III; pyrimidine deoxyribonucleotides de novo biosynthesis IV; superpathway of pyrimidine deoxyribonucleotides de novo biosynthesis (E. coli)

Protein:
- Sus scrofa, Homo sapiens, Bos taurus, Rattus norvegicus, Mus musculus, Spinacia oleracea, Saccharomyces pastorianus, Salmonella enterica subsp. enterica serovar Typhimurium, Escherichia coli, Escherichia coli B / ATCC 11303, Myxococcus xanthus, Avian myeloblastosis virus, Bacillus subtilis, Beta vulgaris subsp. vulgaris, Canis lupus familiaris, Felis catus, Gallus gallus, Hordeum vulgare, Impatiens holstii, Micrococcus luteus, Oryctolagus cuniculus, Papio sp., Pisum sativum, Platyrrhini, Saccharomyces cerevisiae, Saccharum officinarum, Schistosoma mansoni, Streptococcus pneumoniae, Dictyostelium discoideum, Streptomyces coelicolor, Oryza sativa, Mycolicibacterium smegmatis, Drosophila melanogaster, Thermus thermophilus, Thermus thermophilus HB8 / ATCC 27634 / DSM 579, Mycobacterium tuberculosis, Mycobacterium tuberculosis H37Rv, Halobacterium salinarum, Halobacterium salinarum 4R, Neurospora crassa, Halomonas sp. 4593, Acanthamoeba polyphaga Mimivirus, Pseudomonas sp., Avena sativa, Leishmania major, Plasmodium falciparum, Plasmodium falciparum FCR-3, Haloarcula quadrata, Ovis aries, Trypanosoma cruzi, Mycolicibacterium smegmatis mc(2)155 / ATCC 700084, Dictyostelium discoideum AX2, Acinetobacter baumannii, white spot syndrome virus, Mayetiola destructor, Pseudomonas aeruginosa, Xenopus laevis [Ayengar 1956, Lascu 1981, Lam 1986, Presecan 1989, Gilles 1991, Huitorel 1984, Colomb 1972a, Colomb 1972b, Kimura 1988, Hemmerich 1992a, Hemmerich 1992b, Nomura 1991, Nomura 1992, Palmieri 1973, Ingraham 1978, Agarwal 1978, Saeki 1974, Williams 1993, Parks 1973, Schneider 2001, Brodbeck 1996, Pan 2000, Schaertl 1998, Chen 2003, Bourdais 1996]
- further papers [Shankar 1997, Kowluru 1998, Lacombe 2000, Janin 2002, Kowluru 2002, Takeishi 2003, Fischbach 2003, Kumar 2004, Chopra 2003, Ishibashi 2003, Yoshida 2006b, Yonezawa 2007, Jeudy 2006, Giraud 2006, Goswami 2006, Lipskaya 2008, Rumjahn 2007, Baughman 2008, Tokunaga 2008b, Hetmann 2009, Tonoli 2009, Lipskaya 2009, Kandeel 2009, Yamamura 2009, Treharne 2009]
- further papers [Ishibashi 2012, Francois-Moutal 2013, Ishibashi 2011, Kandeel 2010, Miranda 2011, Arumugam 2012, Sun 2010, Annesley 2011, Conery 2010, Ishibashi 2001, Georgescauld 2014, Sikarwar 2013, Guevara-Hernandez 2015, Hu 2015, Hetmann 2016, Wang 2018, Lim 2020, Lacombe 2018, Ye 2016]
- Jerusalem artichoke; Helianthus tuberosus [Parks 1973]
- Wistar strain; Rattus norvegicus, Rattus norvegicus Wistar [Ishikawa 1992]
- baker's yeast, strain BJ2168; Saccharomyces cerevisiae [Jong 1991]
- brewer's yeast, Anheuser-Busch strain; Saccharomyces pastorianus [Ratliff 1964]
- broad bean; Vicia faba [Parks 1973]
- calf; Bos taurus [Nakamura 1966]
- clone 12-1, gene ndk; Leishmania amazonensis, Leishmania amazonensis LV78 [Kolli 2008]
- cultivar Kitaake; Oryza sativa [Kihara 2011]
- cv. Columbia-0, gene NDPK3a, isozyme NDPK3a; Arabidopsis thaliana [Hammargren 2008]
- cv. Oregon sugarpod; Pisum sativum [Johansson 2008]
- dogfish; Squalus acanthias [Parks 1973]
- eel; Anguilla rostrata [Parks 1973]
- enzyme forms complexes with G protein beta gamma dimers and contributes to G protein activation; Bos taurus [Cuello 2003]
- female mature frog; Xenopus laevis [Buczynski 1990]
- fruit fly; Drosophila melanogaster [Chiadmi 1993]
- gene ndk; Halomonas sp., Pseudomonas sp., Escherichia coli, Mycobacterium tuberculosis [Yonezawa 2007, Tokunaga 2008a, Moynie 2007b, Sun 2013]
- gene ndpk2; Arabidopsis thaliana [Verslues 2007]
- hagfish; Myxine glutinosa [Parks 1973]
- haloalkaliphilic archaeon; Natrialba magadii [Polosina 2002]
- haloalkaliphilic archaeon, enzyme binds specifically to natronobacterial flagellins; Natrialba magadii [Polosina 1998]
- infected and uninfected; Escherichia coli [Parks 1973]
- infected by bacteriophage T4, host-coded enzyme from infected Escherichia coli is part of bacteriophage T4 dNTP-synthesizing multi-enzyme complex; Escherichia coli [Allen 1983]
- isoform NDPK B; Rattus norvegicus [Hippe 2007]
- isoform Ndk-1; Neurospora crassa [Yoshida 2006a]
- isoforms A and B; Homo sapiens [Kim 2001]
- isoforms alpha, beta; Rattus norvegicus [Fukuchi 1994]
- isolated from antarctic ocean; Pseudoalteromonas sp., Pseudoalteromonas sp. AS-131 [Yonezawa 2015]
- isozyme NDK B; Merluccius senegalensis [Carrera 2007]
- isozyme NDPKB; Homo sapiens, Rattus norvegicus [Morin-Leisk 2008, Wieland 2007]
- isozymes NDP kinase alpha and NDP kinase beta; Rattus norvegicus [Orlov 2007]
- kinase is associated in a complex with EC 6.2.1.5; Pseudomonas aeruginosa, Pseudomonas aeruginosa 8822 [Kavanaugh-Black 1994]
- magellanicus, isozyme NDK B; novezelandiae, isozyme NDK B; Macruronus novaezelandiae [Carrera 2007]
- male Wistar rats, isozyme NDPK-D; Rattus norvegicus [Tokarska-Schlattner 2008]
- oat, cv. Garry oats; Avena sativa [Sommer 1994]
- overproducing strain JM83(pKT8P3); Escherichia coli [Hama 1991]
- pea; Pisum sativum [Finan 1991]
- pigeon; Columba livia [Parks 1973]
- potato; Solanum tuberosum [Parks 1973]
- procyclic and bloodstream forms; Trypanosoma brucei [Hunger-Glaser 2000]
- recombinant isoform Ndpk3, enzyme additionally has nuclease activity cleaving supercoiled plasmid DNA, tRNAs or the 3UTR of atp9 mRNA; isozyme NDPK3; Pisum sativum [Hammargren 2007a]
- seal; Phoca vitulina [Parks 1973]
- several isozymes; Arabidopsis thaliana [Hammargren 2007b]
- slime mold; Dictyostelium discoideum [Dumas 1991]
- strain ATCC 13525; Pseudomonas fluorescens [Mailloux 2008]
- study on mitochondria during programmed cell death; cv. Bright Yellow 2; Nicotiana tabacum [Valenti 2007]
- sugar cane; Saccharum officinarum [Moisyadi 1994]
- wheat; Triticum aestivum [Parks 1973]
- wild type and enzyme deficient strains; Escherichia coli [Shen 2004]
- A0A0U4N9W8; Pseudopotamilla occelata [Yamaguchi 2016]
- A5J299; Penaeus vannamei [Lopez-Zavala 2014, Liu 2017]
- awd (P08879) (gene awd); Drosophila melanogaster [Qian 2014]
- BcNDK 2 (Q8LP25), Bc-NDPK1 (Q8RUX2), BcNDK III (Q8S945) (BcNDK 2 (Q8LP25): NDK2; Bc-NDPK1 (Q8RUX2): NDK1; BcNDK III (Q8S945): NDK3); Brassica rapa subsp. oleifera [Shin 2004]
- ndk (A5U5E1); Mycobacterium tuberculosis, Mycobacterium tuberculosis H37Ra / ATCC 25177, Mycobacterium tuberculosis ATCC 25177 [Tiwari 2004, Dautant 2019]
- ndk (B0VKS3); Acinetobacter baumannii SDF [Lim 2020]
- ndk (B0VKS3), ndk (D0CAF1), ndk (V5VIC4); Acinetobacter baumannii [Lim 2020]
- ndk (B4RMG0); Neisseria gonorrhoeae, Neisseria gonorrhoeae NCCP11945 [Lim 2020]
- ndk (B5Z9W9); Helicobacter pylori, Helicobacter pylori G27 [Lim 2020]
- ndk (C3LT09) (serotype O1); Vibrio cholerae, Vibrio cholerae M66-2 [Lim 2020]
- ndk (D0CAF1); Acinetobacter baumannii ATCC 19606 [Lim 2020]
- ndk (P0A763); Escherichia coli [Moynie 2007a]
- ndk (P61136); Halobacterium salinarum, Halobacterium salinarum JCM 11081 [Ishibashi 2007, Ishibashi 2013, Ishibashi 2004, Besir 2005, Ishibashi 2009]

References:
[Kavanaugh-Black 1994] Kavanaugh-Black, A.; Connolly, D.M.; Chugani, S.A.; Chakrabarty, A.M. Characterization of nucleoside-diphosphate kinase from Pseudomonas aeruginosa: Complex formation with succinyl-CoA synthetase (1994), Proc. Natl. Acad. Sci. USA, 91, 5883-5887.
[Allen 1983] Allen, J.R.; Lasser, G.W.; Goldman, D.A.; Booth, J.W.; Mathews, C.K. T4 phage deoxyribonucleotide-synthesizing enzyme complex. Further studies on enzyme composition and regulation (1983), J. Biol. Chem., 258, 5746-5753.
[Ayengar 1956] Ayengar, P.; Gibson, D.M.; Sanadi, D.R. Transphosphorylations between nucleoside phosphates (1956), Biochim. Biophys. Acta, 21, 86-91.
[Lascu 1981] Lascu, I.; Duc, M.; Cristea, A. Rapid large-scale purification of pig heart nucleoside diphosphate kinase by affinity chromatography on Cibacron Blue 3G-A Sepharose (1981), Anal. Biochem., 113, 207-211.
[Chiadmi 1993] Chiadmi, M.; Morera, S.; Lascu, I.; Dumas, C.; Le Bras, G.; Veron, M.; Janin, J. Crystal structure of the Awd nucleotide diphosphate kinase from Drosophila (1993), Structure, 1, 283-293.
[Lam 1986] Lam, S.C.T.; Packham, M.A. Isolation and kinetic studies of nucleoside diphosphokinase from human platelets and effects of cAMP phosphodiesterase inhibitors (1986), Biochem. Pharmacol., 35, 4449-4455.
[Presecan 1989] Presecan, E.; Vonica, A.; Lascu, I. Nucleoside diphosphate kinase from human erythrocytes: purification, molecular mass and subunit structure (1989), FEBS Lett., 250, 629-632.
[Gilles 1991] Gilles, A.M.; Presecan, E.; Vonica, A.; Lascu, I. Nucleoside diphosphate kinase from human erythrocytes. Structural characterization of the two polypeptide chains responsible for heterogeneity of the hexameric enzyme (1991), J. Biol. Chem., 266, 8784-8789.
[Huitorel 1984] Huitorel, P.; Simon, C.; Pantaloni, D. Nucleoside diphosphate kinase from brain. Purification and effect on microtubule assembly in vitro (1984), Eur. J. Biochem., 144, 233-241.
[Colomb 1972a] Colomb, M.G.; Chéruy, A.; Vignais, P.V. Nucleoside diphosphokinase from beef heart cytosol. I. Physical and kinetic properties (1972), Biochemistry, 11, 3370-3378.
[Colomb 1972b] Colomb, M.G.; Chéruy, A.; Vignais, P.V. Nucleoside diphosphokinase from beef heart cytosol. II. Characterization of the phosphorylated intermediate (1972), Biochemistry, 11, 3378-3386.
[Nakamura 1966] Nakamura, H.; Sugino, Y. Metabolism of deoxyribonucleotides. 3. Purification and some properties of nucleoside diphosphokinase of calf thymus (1966), J. Biol. Chem., 241, 4917-4922.
[Kimura 1988] Kimura, N.; Shimada, N. Membrane-associated nucleoside diphosphate kinase from rat liver. Purification, characterization, and comparison with cytosolic enzyme (1988), J. Biol. Chem., 263, 4647-4653.
[Hemmerich 1992a] Hemmerich, S.; Pecht, I. Oligomeric structure and autophosphorylation of nucleoside diphosphate kinase from rat mucosal mast cells (1992), Biochemistry, 31, 4580-4587.
[Hemmerich 1992b] Hemmerich, S.; Pecht, I. A cromoglycate binding protein from rat mast cells of a leukemia line is a nucleoside diphosphate kinase (1992), Biochemistry, 31, 4574-4579.
[Ishikawa 1992] Ishikawa, N.; Shimada, N.; Munakata, Y.; Watanabe, K.; Kimura, N. Isolation and characterization of a gene encoding rat nucleoside diphosphate kinase (1992), J. Biol. Chem., 267, 14366-14372.
[Buczynski 1990] Buczynski, G.; Potter, R.L. Nucleoside diphosphate kinase from Xenopus oocytes; partial purification and characterization (1990), Biochim. Biophys. Acta, 1041, 296-304.
[Finan 1991] Finan, P.M.; White, I.R.; Findlay, J.B.C.; Millner, P.A. Identification of nucleoside diphosphate kinase from pea microsomal membrane (1991), Biochem. Soc. Trans., 20, 10S.
[Nomura 1991] Nomura, T.; Fukui, T.; Ichikawa, A. Purification and characterization of nucleoside diphosphate kinase from spinach leaves (1991), Biochim. Biophys. Acta, 1077, 47-55.
[Nomura 1992] Nomura, T.; Yatsunami, K.; Honda, A.; Sugimoto, Y.; Fukui, T.; Zang, J.; Yamamoto, J.; Ichikawa, A. The amino acid sequence of nucleoside diphosphate kinase I from spinach leaves, as deduced from the cDNA sequence (1992), Arch. Biochem. Biophys., 297, 42-45.
[Moisyadi 1994] Moisyadi, S.; Dharmasiri, S.; Harrington, H.M.; Lukas, T.J. Characterization of a low molecular mass autophosphorylating protein in cultured sugarcane cells and its identification as a nucleoside diphosphate kinase (1994), Plant Physiol., 104, 1401-1409.
[Sommer 1994] Sommer, D.; Song, P.S. A plant nucleoside diphosphate kinase homologous to the human Nm23 gene product: purification and characterization (1994), Biochim. Biophys. Acta, 1222, 464-470.
[Dumas 1991] Dumas, C.; Lebras, G.; Wallet, V.; Lacombe, M.L.; V้ron, M.; Janin, J. Crystallization and preliminary X-ray diffraction studies of nucleoside diphosphate kinase from Dictyostelium discoideum (1991), J. Mol. Biol., 217, 239-240.
[Jong 1991] Jong, A.Y.; Ma, J.J. Saccharomyces cerevisiae nucleoside-diphosphate kinase: purification, characterization, and substrate specificity (1991), Arch. Biochem. Biophys., 291, 241-246.
[Ratliff 1964] Ratliff, R.L.; Weaver, R.H.; Lardy, H.A.; Kuby, S.A. Nucleoside-triphosphate-nucleoside diphosphate transphosphorylase (nucleoside diphosphokinase). 1.Isolation of the crystalline enzyme from brewers´yeast (1964), J. Biol. Chem., 239, 301-309.
[Palmieri 1973] Palmieri, R.; Yue, R.H.; Jacobs, H.K.; Maland, L.; Wu, L.; Kuby, S.A. Nucleoside triphosphate-nucleoside diphosphate transphosphorylase (nucleoside diphosphokinase). 3. Subunit structure of the crystalline enzyme from brewers yeast (1973), J. Biol. Chem., 248, 4486-4499.
[Ingraham 1978] Ingraham, J.L.; Ginther, C.L. Nucleoside diphosphokinase from Salmonella typhimurium (1978), Methods Enzymol., 51, 371-375.
[Agarwal 1978] Agarwal, R.P.; Robison, B.; Parks, R.E. Nucleoside diphosphokinase from human erythrocytes (1978), Methods Enzymol., 51, 376-386.
[Saeki 1974] Saeki, T.; Hori, M.; Umezawa, H. Kinetic studies on the inhibition of nucleoside diphosphate kinase by desdanine (1974), J. Biochem., 76, 623-629.
[Williams 1993] Williams, R.L.; Oren, D.A.; Muñoz-Dorado, J.; Inoue, S.; Inoue, M.; Arnold, E. Crystal structure of Myxococcus xanthus nucleoside diphosphate kinase and its interaction with a nucleotide substrate at 2.0 A resolution (1993), J. Mol. Biol., 234, 1230-1247.
[Hama 1991] Hama, H.; Almaula, N.; Lerner, C.G.; Inouye, S.; Inoue, M. Nucleoside diphosphate kinase from Escherichia coli; its overproduction and sequence comparison with eukaryotic enzymes (1991), Gene, 105, 31-36.
[Parks 1973] Parks, R.E.; Agarwal, R.P. Nucleoside diphosphokinases (1973), The Enzymes,3rd Ed. (Boyer,P. D. ,ed. ), 8, 307-333.
[Schneider 2001] Schneider, B.; Babolat, M.; Xu, Y.W.; Janin, J.; Veron, M.; Deville-Bonne, D. Mechanism of phosphoryl transfer by nucleoside diphosphate kinase pH dependence and role of the active site Lys16 and Tyr56 residues (2001), Eur. J. Biochem., 268, 1964-1971.
[Brodbeck 1996] Brodbeck, M.; Rohling, A.; Wohlleben, W.; Thompson, C.J.; Susstrunk, U. Nucleoside-diphosphate kinase from Streptomyces coelicolor (1996), Eur. J. Biochem., 239, 208-213.
[Pan 2000] Pan, L.; Kawai, M.; Yano, A.; Uchimiya, H. Nucleoside diphosphate kinase required for coleoptile elongation in rice (2000), Plant Physiol., 122, 447-452.
[Schaertl 1998] Schaertl, S.; Konrad, M.; Geeves, M.A. Substrate specificity of human nucleoside-diphosphate kinase revealed by transient kinetic analysis (1998), J. Biol. Chem., 273, 5662-5669.
[Polosina 2002] Polosina, Y.; Zamyatkin, D.F.; Kostyukova, A.S.; Filimonov, V.; Fedorov, O.V. Stability of Natrialba magadii NDP kinase: Comparisons with other halophilic proteins (2002), Extremophiles, 6, 135-142.
[Polosina 1998] Polosina, Y.Y.; Jarrell, K.F.; Fedorov, O.V.; Kostyukova, A.S. Nucleoside diphosphate kinase from haloalkaliphilic archaeon Natronobacterium magadii: purification and characterization (1998), Extremophiles, 2, 333-338.
[Chen 2003] Chen, Y.; Gallois-Montbrun, S.; Schneider, B.; Veron, M.; Morera, S.; Deville-Bonne, D.; Janin, J. Nucleotide Binding to Nucleoside Diphosphate Kinases: X-ray Structure of Human NDPK-A in Complex with ADP and Comparison to Protein Kinases (2003), J. Mol. Biol., 332, 915-926.
[Cuello 2003] Cuello, F.; Schulze, R.A.; Heemeyer, F.; Meyer, H.E.; Lutz, S.; Jakobs, K.H.; Niroomand, F.; Wieland, T. Activation of heterotrimeric G proteins by a high energy phosphate transfer via nucleoside diphosphate kinase (NDPK) B and Gb subunits (2003), J. Biol. Chem., 278, 7220-7226.
[Bourdais 1996] Bourdais, J.; Biondi, R.; Sarfati, S.; Guerreiro, C.; Lascu, I.; Janin, J.; Veron, M. Cellular phosphorylation of anti-HIV nucleosides. Role of nucleoside diphosphate kinase (1996), J. Biol. Chem., 271, 7887-7890.
[Kim 2001] Kim, S.Y.; Song, E.J.; Chang, K.H.; Kim, E.; Chae, S.K.; Lee, H.; Lee, K.J. Oligomeric structures determine the biochemical characteristics of human nucleoside diphosphate kinases (2001), J. Biochem. Mol. Biol., 34, 355-364.
[Shankar 1997] Shankar, S.; Hershberger, C.D.; Chakrabarty, A.M. The nucleoside diphosphate kinase of Mycobacterium smegmatis: identification of proteins that modulate specificity of nucleoside triphosphate synthesis by the enzyme (1997), Mol. Microbiol., 24, 477-487.
[Kowluru 1998] Kowluru, A.; Kowluru, R.A. Subcellular localization and characterization of nucleoside diphosphate kinase in rat retina: effect of diabetes (1998), Biosci. Rep., 18, 187-198.
[Hunger-Glaser 2000] Hunger-Glaser, I.; Hemphill, A.; Shalaby, T.; Hanni, M.; Seebeck, T. Nucleoside diphosphate kinase of Trypanosoma brucei (2000), Gene, 257, 251-257.
[Lacombe 2000] Lacombe, M.L.; Milon, L.; Munier, A.; Mehus, J.G.; Lambeth, D.O. The human Nm23/nucleoside diphosphate kinases (2000), J. Bioenerg. Biomembr., 32, 247-258.
[Fukuchi 1994] Fukuchi, T.; Shimada, N.; Hanai, N.; Ishikawa, N.; Watanabe, K.; Kimura, N. Recombinant rat nucleoside diphosphate kinase isoforms (alpha and beta): purification, properties and application to immunological detection of native isoforms in rat tissues (1994), Biochim. Biophys. Acta, 1205, 113-122.
[Janin 2002] Janin, J.; Deville-Bonne, D. Nucleoside-diphosphate kinase: structural and kinetic analysis of reaction pathway and phosphohistidine intermediate (2002), Methods Enzymol., 354, 118-134.
[Kowluru 2002] Kowluru, A.; Tannous, M.; Chen, H.Q. Localization and characterization of the mitochondrial isoform of the nucleoside diphosphate kinase in the pancreatic beta cell: evidence for its complexation with mitochondrial succinyl-CoA synthetase (2002), Arch. Biochem. Biophys., 398, 160-169.
[Shen 2004] Shen, R.; Olcott, M.C.; Kim, J.; Rajagopal, I.; Mathews, C.K. Escherichia coli nucleoside diphosphate kinase interactions with T4 phage proteins of deoxyribonucleotide synthesis and possible regulatory functions (2004), J. Biol. Chem., 279, 32225-32232.
[Takeishi 2003] Takeishi, S.; Nakagawa, N.; Maoka, N.; Kihara, M.; Moriguchi, M.; Masui, R.; Kuramitsu, S. Crystallization and preliminary X-ray diffraction studies of nucleoside diphosphate kinase from Thermus thermophilus HB8 (2003), Acta Crystallogr. Sect. D, 59, 1843-1845.
[Fischbach 2003] Fischbach, M.A.; Settleman, J. Specific biochemical inactivation of oncogenic Ras proteins by nucleoside diphosphate kinase (2003), Cancer Res., 63, 4089-4094.
[Kumar 2004] Kumar, P.; Krishna, K.; Srinivasan, R.; Ajitkumar, P.; Varshney, U. Mycobacterium tuberculosis and Escherichia coli nucleoside diphosphate kinases lack multifunctional activities to process uracil containing DNA (2004), DNA Repair, 3, 1483-1492.
[Chopra 2003] Chopra, P.; Singh, A.; Koul, A.; Ramachandran, S.; Drlica, K.; Tyagi, A.K.; Singh, Y. Cytotoxic activity of nucleoside diphosphate kinase secreted from Mycobacterium tuberculosis (2003), Eur. J. Biochem., 270, 625-634.
[Tiwari 2004] Tiwari, S.; Kishan, K.V.; Chakrabarti, T.; Chakraborti, P.K. Amino acid residues involved in autophosphorylation and phosphotransfer activities are distinct in nucleoside diphosphate kinase from Mycobacterium tuberculosis (2004), J. Biol. Chem., 279, 43595-43603.
[Ishibashi 2003] Ishibashi, M.; Sakashita, K.; Tokunaga, H.; Arakawa, T.; Tokunaga, M. Activation of halophilic nucleoside diphosphate kinase by a non-ionic osmolyte, trimethylamine N-oxide (2003), J. Protein Chem., 22, 345-351.
[Shin 2004] Shin, D.H.; In, J.G.; Lim, Y.P.; Hasunuma, K.; Choi, K.S. Molecular cloning and characterization of nucleoside diphosphate (NDP) kinases from Chinese cabbage (Brassica campestris) (2004), Mol. Cells, 17, 86-94.
[Valenti 2007] Valenti, D.; Vacca, R.A.; de Pinto, M.C.; De Gara, L.; Marra, E.; Passarella, S. In the early phase of programmed cell death in Tobacco Bright Yellow 2 cells the mitochondrial adenine nucleotide translocator, adenylate kinase and nucleoside diphosphate kinase are impaired in a reactive oxygen species-dependent manner (2007), Biochim. Biophys. Acta, 1767, 66-78.
[Hippe 2007] Hippe, H.J.; Luedde, M.; Lutz, S.; Koehler, H.; Eschenhagen, T.; Frey, N.; Katus, H.A.; Wieland, T.; Niroomand, F. Regulation of cardiac cAMP synthesis and contractility by nucleoside diphosphate kinase B/G protein beta gamma dimer complexes (2007), Circ. Res., 100, 1191-1199.
[Yoshida 2006a] Yoshida, Y.; Ogura, Y.; Hasunuma, K. Interaction of nucleoside diphosphate kinase and catalases for stress and light responses in Neurospora crassa (2006), FEBS Lett., 580, 3282-3286.
[Hammargren 2007a] Hammargren, J.; Salinas, T.; Marechal-Drouard, L.; Knorpp, C. The pea mitochondrial nucleoside diphosphate kinase cleaves DNA and RNA (2007), FEBS Lett., 581, 3507-3511.
[Ishibashi 2007] Ishibashi, M.; Tatsuda, S.; Izutsu, K.; Kumeda, K.; Arakawa, T.; Tokunaga, M. A single Gly114Arg mutation stabilizes the hexameric subunit assembly and changes the substrate specificity of halo-archaeal nucleoside diphosphate kinase (2007), FEBS Lett., 581, 4073-4079.
[Yoshida 2006b] Yoshida, Y.; Hasunuma, K. Light-dependent subcellular localization of nucleoside diphosphate kinase-1 in Neurospora crassa (2006), FEMS Microbiol. Lett., 261, 64-68.
[Yonezawa 2007] Yonezawa, Y.; Izutsu, K.; Tokunaga, H.; Maeda, H.; Arakawa, T.; Tokunaga, M. Dimeric structure of nucleoside diphosphate kinase from moderately halophilic bacterium: contrast to the tetrameric Pseudomonas counterpart (2007), FEMS Microbiol. Lett., 268, 52-58.
[Jeudy 2006] Jeudy, S.; Claverie, J.M.; Abergel, C. The nucleoside diphosphate kinase from mimivirus: a peculiar affinity for deoxypyrimidine nucleotides (2006), J. Bioenerg. Biomembr., 38, 247-254.
[Giraud 2006] Giraud, M.F.; Georgescauld, F.; Lascu, I.; Dautant, A. Crystal structures of S120G mutant and wild type of human nucleoside diphosphate kinase A in complex with ADP (2006), J. Bioenerg. Biomembr., 38, 261-264.
[Goswami 2006] Goswami, S.C.; Yoon, J.H.; Abramczyk, B.M.; Pfeifer, G.P.; Postel, E.H. Molecular and functional interactions between Escherichia coli nucleoside-diphosphate kinase and the uracil-DNA glycosylase Ung (2006), J. Biol. Chem., 281, 32131-32139.
[Moynie 2007a] Moynie, L.; Giraud, M.; Georgescauld, F.; Lascu, I.; Dautant, A. The structure of the Escherichia coli nucleoside diphosphate kinase reveals a new quaternary architecture for this enzyme family (2007), Proteins Struct. Funct. Bioinform., 67, 755-765.
[Orlov 2007] Orlov, N.I.a.; Ishijima, Y.; Orlov, D.N.; Orlova, T.G.; Burstein, E.A.; Kimura, N. Investigation of chimerical and tagged forms of recombinant rat nucleoside diphosphate kinases alpha and beta. Interaction with rhodopsin-transducin complex and thermal stability (2007), Biochemistry (Moscow), 72, 835-842.
[Lipskaya 2008] Lipskaya, T.Y.; Voinova, V.V. Mitochondrial nucleoside diphosphate kinase: mode of interaction with the outer mitochondrial membrane and proportion of catalytic activity functionally coupled to oxidative phosphorylation (2008), Biochemistry (Moscow), 73, 321-331.
[Morin-Leisk 2008] Morin-Leisk, J.; Lee, T.H. Nucleotide-dependent self-assembly of nucleoside diphosphate kinase (NDPK) in vitro (2008), Biochim. Biophys. Acta, 1784, 2045-2051.
[Rumjahn 2007] Rumjahn, S.M.; Javed, M.A.; Wong, N.; Law, W.E.; Buxton, I.L. Purinergic regulation of angiogenesis by human breast carcinoma-secreted nucleoside diphosphate kinase (2007), Br. J. Cancer, 97, 1372-1380.
[Mailloux 2008] Mailloux, R.J.; Darwich, R.; Lemire, J.; Appanna, V. The monitoring of nucleotide diphosphate kinase activity by blue native polyacrylamide gel electrophoresis (2008), Electrophoresis, 29, 1484-1489.
[Baughman 2008] Baughman, C.; Morin-Leisk, J.; Lee, T. Nucleoside diphosphate kinase B (NDKB) scaffolds endoplasmic reticulum membranes in vitro (2008), Exp. Cell Res., 314, 2702-2714.
[Tokunaga 2008a] Tokunaga, H.; Ishibashi, M.; Arisaka, F.; Arai, S.; Kuroki, R.; Arakawa, T.; Tokunaga, M. Residue 134 determines the dimer-tetramer assembly of nucleoside diphosphate kinase from moderately halophilic bacteria (2008), FEBS Lett., 582, 1049-1054.
[Tokarska-Schlattner 2008] Tokarska-Schlattner, M.; Boissan, M.; Munier, A.; Borot, C.; Mailleau, C.; Speer, O.; Schlattner, U.; Lacombe, M.L. The nucleoside diphosphate kinase D (NM23-H4) binds the inner mitochondrial membrane with high affinity to cardiolipin and couples nucleotide transfer with respiration (2008), J. Biol. Chem., 283, 26198-26207.
[Carrera 2007] Carrera, M.; Canas, B.; Pineiro, C.; Vazquez, J.; Gallardo, J.M. De novo mass spectrometry sequencing and characterization of species-specific peptides from nucleoside diphosphate kinase B for the classification of commercial fish species belonging to the family Merlucciidae (2007), J. Proteome Res., 6, 3070-3080.
[Kolli 2008] Kolli, B.K.; Kostal, J.; Zaborina, O.; Chakrabarty, A.M.; Chang, K.P. Leishmania-released nucleoside diphosphate kinase prevents ATP-mediated cytolysis of macrophages (2008), Mol. Biochem. Parasitol., 158, 163-175.
[Verslues 2007] Verslues, P.E.; Batelli, G.; Grillo, S.; Agius, F.; Kim, Y.S.; Zhu, J.; Agarwal, M.; Katiyar-Agarwal, S.; Zhu, J.K. Interaction of SOS2 with nucleoside diphosphate kinase 2 and catalases reveals a point of connection between salt stress and H2O2 signaling in Arabidopsis thaliana (2007), Mol. Cell. Biol., 27, 7771-7780.
[Wieland 2007] Wieland, T. Interaction of nucleoside diphosphate kinase B with heterotrimeric G protein betagamma dimers: consequences on G protein activation and stability (2007), Naunyn Schmiedebergs Arch. Pharmacol., 374, 373-383.
[Hammargren 2007b] Hammargren, J.; Sundstroem, J.; Johansson, M.; Bergman, P.; Knorpp, C. On the phylogeny, expression and targeting of plant nucleoside diphosphate kinases (2007), Physiol. Plant., 129, 79-89.
[Hammargren 2008] Hammargren, J.; Rosenquist, S.; Jansson, C.; Knorpp, C. A novel connection between nucleotide and carbohydrate metabolism in mitochondria: sugar regulation of the Arabidopsis nucleoside diphosphate kinase 3a gene (2008), Plant Cell Rep., 27, 529-534.
[Johansson 2008] Johansson, M.; Hammargren, J.; Uppsaell, E.; MacKenzie, A.; Knorpp, C. The activities of nucleoside diphosphate kinase and adenylate kinase are influenced by their interaction (2008), Plant Sci., 174, 192-199.
[Tokunaga 2008b] Tokunaga, H.; Arakawa, T.; Tokunaga, M. Engineering of halophilic enzymes: two acidic amino acid residues at the carboxy-terminal region confer halophilic characteristics to Halomonas and Pseudomonas nucleoside diphosphate kinases (2008), Protein Sci., 17, 1603-1610.
[Moynie 2007b] Moynie, L.; Giraud, M.; Georgescauld, F.; Lascu, I.; Dautant, A. The structure of the Escherichia coli nucleoside diphosphate kinase reveals a new quaternary architecture for this enzyme family (2007), Proteins, 67, 755-765.
[Hetmann 2009] Hetmann, A.; Kowalczyk, S. Nucleoside diphosphate kinase isoforms regulated by phytochrome A isolated from oat coleoptiles (2009), Acta Biochim. Pol., 56, 143-153.
[Tonoli 2009] Tonoli, C.C.; Vieira, P.S.; Ward, R.J.; Arni, R.K.; de Oliveira, A.H.; Murakami, M.T. Production, purification, crystallization and preliminary X-ray diffraction studies of the nucleoside diphosphate kinase b from Leishmania major (2009), Acta Crystallogr. Sect. F, 65, 1116-1119.
[Lipskaya 2009] Lipskaya, T.Y.; Voinova, V.V. Reversibility of nucleoside diphosphate kinase solubilization from the surface of the outer mitochondrial membrane (2009), Biochemistry, 74, 578-587.
[Kandeel 2009] Kandeel, M.; Miyamoto, T.; Kitade, Y. Bioinformatics, enzymologic properties, and comprehensive tracking of Plasmodium falciparum nucleoside diphosphate kinase (2009), Biol. Pharm. Bull., 32, 1321-1327.
[Yamamura 2009] Yamamura, A.; Ichimura, T.; Kamekura, M.; Mizuki, T.; Usami, R.; Makino, T.; Ohtsuka, J.; Miyazono, K.; Okai, M.; Nagata, K.; Tanokura, M. Molecular mechanism of distinct salt-dependent enzyme activity of two halophilic nucleoside diphosphate kinases (2009), Biophys. J., 96, 4692-4700.
[Treharne 2009] Treharne, K.J.; Best, O.G.; Mehta, A. The phosphorylation status of membrane-bound nucleoside diphosphate kinase in epithelia and the role of AMP (2009), Mol. Cell. Biochem., 329, 107-114.
[Ishibashi 2012] Ishibashi, M.; Uchino, M.; Arai, S.; Kuroki, R.; Arakawa, T.; Tokunaga, M. Reduction of salt-requirement of halophilic nucleoside diphosphate kinase by engineering S-S bond (2012), Arch. Biochem. Biophys., 525, 47-52.
[Francois-Moutal 2013] Francois-Moutal, L.; Maniti, O.; Marcillat, O.; Granjon, T. New insights into lipid-nucleoside diphosphate kinase-D interaction mechanism: protein structural changes and membrane reorganisation (2013), Biochim. Biophys. Acta, 1828, 906-915.
[Kihara 2011] Kihara, A.; Saburi, W.; Wakuta, S.; Kim, M.H.; Hamada, S.; Ito, H.; Imai, R.; Matsui, H. Physiological and biochemical characterization of three nucleoside diphosphate kinase isozymes from rice (Oryza sativa L.) (2011), Biosci. Biotechnol. Biochem., 75, 1740-1745.
[Ishibashi 2011] Ishibashi, M.; Ida, K.; Tatsuda, S.; Arakawa, T.; Tokunaga, M. Interaction of hexa-His tag with acidic amino acids results in facilitated refolding of halophilic nucleoside diphosphate kinase (2011), Int. J. Biol. Macromol., 49, 778-783.
[Kandeel 2010] Kandeel, M.; Kitade, Y. Substrate specificity and nucleotides binding properties of NM23H2/nucleoside diphosphate kinase homolog from Plasmodium falciparum (2010), J. Bioenerg. Biomembr., 42, 361-369.
[Miranda 2011] Miranda, M.R.; Camara, M.d.e..L.; Bouvier, L.A.; Pereira, C.A. TcNDPK2, a Trypanosoma cruzi microtubule-associated nucleoside diphosphate kinase (2011), Mol. Biochem. Parasitol., 177, 152-155.
[Arumugam 2012] Arumugam, M.; Ajitkumar, P. Histidine 117 in the His-Gly-Ser-Asp motif is required for the biochemical activities of nucleoside diphosphate kinase of Mycobacterium smegmatis (2012), Open Biochem. J., 6, 71-77.
[Sun 2010] Sun, J.; Wang, X.; Lau, A.; Liao, T.Y.; Bucci, C.; Hmama, Z. Mycobacterial nucleoside diphosphate kinase blocks phagosome maturation in murine RAW 264.7 macrophages (2010), PLoS ONE, 5, e8769.
[Annesley 2011] Annesley, S.J.; Bago, R.; Bosnar, M.H.; Filic, V.; Marinovi?, M.; Weber, I.; Mehta, A.; Fisher, P.R. Dictyostelium discoideum nucleoside diphosphate kinase C plays a negative regulatory role in phagocytosis, macropinocytosis and exocytosis (2011), PLoS ONE, 6, e26024.
[Conery 2010] Conery, A.R.; Sever, S.; Harlow, E. Nucleoside diphosphate kinase Nm23-H1 regulates chromosomal stability by activating the GTPase dynamin during cytokinesis (2010), Proc. Natl. Acad. Sci. USA, 107, 15461-15466.
[Ishibashi 2013] Ishibashi, M.; Hayashi, T.; Yoshida, C.; Tokunaga, M. Increase of salt dependence of halophilic nucleoside diphosphate kinase caused by a single amino acid substitution (2013), Extremophiles, 17, 585-591.
[Ishibashi 2001] Ishibashi, M.; Tokunaga, H.; Hiratsuka, K.; Yonezawa, Y.; Tsurumaru, H.; Arakawa, T.; Tokunaga, M. NaCl-activated nucleoside diphosphate kinase from extremely halophilic archaeon, Halobacterium salinarum, maintains native conformation without salt (2001), FEBS Lett., 493, 134-138.
[Ishibashi 2004] Ishibashi, M.; Arakawa, T.; Tokunaga, M. Facilitated folding and subunit assembly in Escherichia coli and in vitro of nucleoside diphosphate kinase from extremely halophilic archaeon conferred by amino-terminal extension containing hexa-His-tag (2004), FEBS Lett., 570, 87-92.
[Besir 2005] Besir, H.; Zeth, K.; Bracher, A.; Heider, U.; Ishibashi, M.; Tokunaga, M.; Oesterhelt, D. Structure of a halophilic nucleoside diphosphate kinase from Halobacterium salinarum (2005), FEBS Lett., 579, 6595-6600.
[Ishibashi 2009] Ishibashi, M.; Iwasa, T.; Kumeda, K.; Arakawa, T.; Tokunaga, M. Effects of mutations at Gly114 on the stability and refolding of Haloarchaeal nucleoside diphosphate kinase in low salt solution (2009), Int. J. Biol. Macromol., 44, 361-364.
[Lopez-Zavala 2014] Lopez-Zavala, A.A.; Quintero-Reyes, I.E.; Carrasco-Miranda, J.S.; Stojanoff, V.; Weichsel, A.; Rudino-Pinera, E.; Sotelo-Mundo, R.R. Structure of nucleoside diphosphate kinase from pacific shrimp (Litopenaeus vannamei) in binary complexes with purine and pyrimidine nucleoside diphosphates (2014), Acta Crystallogr. Sect. F, 70, 1150-1154.
[Georgescauld 2014] Georgescauld, F.; Moynie, L.; Habersetzer, J.; Dautant, A. Structure of Mycobacterium tuberculosis nucleoside diphosphate kinase R80N mutant in complex with citrate (2014), Acta Crystallogr. Sect. F, 70, 40-43.
[Sikarwar 2013] Sikarwar, J.; Kaushik, S.; Sinha, M.; Kaur, P.; Sharma, S.; Singh, T.P. Cloning, expression, and purification of nucleoside diphosphate kinase from Acinetobacter baumannii (2013), Enzyme Res., 2013, 597028.
[Guevara-Hernandez 2015] Guevara-Hernandez, E.; Arvizu-Flores, A.A.; Lugo-Sanchez, M.E.; Velazquez-Contreras, E.F.; Castillo-Yanez, F.J.; Brieba, L.G.; Sotelo-Mundo, R.R. A novel viral thymidylate kinase with dual kinase activity (2015), J. Bioenerg. Biomembr., 47, 431-440.
[Sun 2013] Sun, J.; Singh, V.; Lau, A.; Stokes, R.W.; Obregon-Henao, A.; Orme, I.M.; Wong, D.; Av-Gay, Y.; Hmama, Z. Mycobacterium tuberculosis nucleoside diphosphate kinase inactivates small GTPases leading to evasion of innate immunity (2013), PLoS Pathog., 9, e1003499.
[Hu 2015] Hu, Y.; Feng, F.; Liu, Y. Structural and functional characterization of Acinetobacter baumannii nucleoside diphosphate kinase (2015), Prog. Biochem. Biophys., 42, 260-267.
[Qian 2014] Qian, L.; Liu, X. Purification, characterization and structure of nucleoside diphosphate kinase from Drosophila melanogaster (2014), Protein Expr. Purif., 103, 48-55.
[Yonezawa 2015] Yonezawa, Y.; Nagayama, A.; Tokunaga, H.; Ishibashi, M.; Arai, S.; Kuroki, R.; Watanabe, K.; Arakawa, T.; Tokunaga, M. Nucleoside diphosphate kinase from psychrophilic Pseudoalteromonas sp. AS-131 isolated from antarctic ocean (2015), Protein J., 34, 275-283.
[Hetmann 2016] Hetmann, A.; Wujak, M.; Kowalczyk, S. Protein transphosphorylation during the mutual interaction between phytochrome A and a nuclear isoform of nucleoside diphosphate kinase is regulated by red light (2016), Biochemistry (Moscow), 81, 1153-1162.
[Dautant 2019] Dautant, A.; Henri, J.; Wales, T.E.; Meyer, P.; Engen, J.R.; Georgescauld, F. Remodeling of the binding site of nucleoside diphosphate kinase revealed by X-ray structure and H/D exchange (2019), Biochemistry, 58, 1440-1449 .
[Wang 2018] Wang, Z.; Ge, J.Q.; Chen, H.; Cheng, X.; Yang, Y.; Li, J.; Whitworth, R.J.; Chen, M.S. An insect nucleoside diphosphate kinase (NDK) functions as an effector protein in wheat - Hessian fly interactions (2018), Insect Biochem. Mol. Biol., 100, 30-38 .
[Lim 2020] Lim, S.; Park, B.; Kim, D.; Park, S.; Yang, J.; Jung, J.; Lee, J.; Lee, J. Cloning and functional characterization of dihydroflavonol 4-reductase gene involved in anthocyanin biosynthesis of chrysanthemum (2020), Int. J. Mol. Sci., 21, 1-17 .
[Lacombe 2018] Lacombe, M.L.; Tokarska-Schlattner, M.; Boissan, M.; Schlattner, U. The mitochondrial nucleoside diphosphate kinase (NDPK-D/NME4), a moonlighting protein for cell homeostasis (2018), Lab. Invest., 98, 582-588 .
[Ye 2016] Ye, W.; Hu, S.; Wu, L.; Ge, C.; Cui, Y.; Chen, P.; Wang, X.; Xu, J.; Ren, D.; Dong, G.; Qian, Q.; Guo, L. White stripe leaf 12 (WSL12), encoding a nucleoside diphosphate kinase 2 (OsNDPK2), regulates chloroplast development and abiotic stress response in rice (Oryza sativa L.) (2016), Mol. Breed., 36, 57 .
[Liu 2017] Liu, P.F.; Liu, Q.H.; Wu, Y.; Huang, J. Increased nucleoside diphosphate kinase activity induces white spot syndrome virus infection in Litopenaeus vannamei (2017), PLoS ONE, 12, e0175741 .
[Yamaguchi 2016] Yamaguchi, N.; Yoshinaga, M.; Kamino, K.; Ueki, T. Vanadium-binding ability of nucleoside diphosphate kinase from the vanadium-rich fan worm, Pseudopotamilla occelata (2016), Zool. Sci., 33, 266-271 .